Organism: Bacillus subtilis 168
Source: SubtiWiki

Genes in order:
1. rplGB (BSU_01090): unknown
2. rpsL (BSU_01100): ribosomal protein S12 (uS12)
3. rpsG (BSU_01110): ribosomal protein S7 (uS7)
4. fusA (BSU_01120): elongation factor G
5. tufA (BSU_01130): elongation factor Tu

Negative regulation: stringent response

Operon: rplGB->tufA operon
